Reaction: 1,2-Diacyl-sn-glycerol(22:6(4Z,7Z,10Z,13Z,16Z,19Z)/20:5(5Z,8Z,11Z,14Z,17Z)) (MNXM1091585) + Phosphatidylcholine(16:1(9Z)/22:6(4Z,7Z,10Z,13Z,16Z,19Z)) (MNXM1093746) = 1-16:1(9Z)-2-lysophosphatidylcholine (MNXM1091650) + Triacylglycerol (22:6(4Z,7Z,10Z,13Z,16Z,19Z)/20:5(5Z,8Z,11Z,14Z,17Z)/22:6(4Z,7Z,10Z,13Z,16Z,19Z)) (MNXM1094236)
Not balanced or not checked.
Compounds:
- 1,2-Diacyl-sn-glycerol(22:6(4Z,7Z,10Z,13Z,16Z,19Z)/20:5(5Z,8Z,11Z,14Z,17Z)) (MNXM1091585; biggM:12dgr226n3205n3)
- Phosphatidylcholine(16:1(9Z)/22:6(4Z,7Z,10Z,13Z,16Z,19Z)) (MNXM1093746; biggM:pc1619Z226n3)
- 1-16:1(9Z)-2-lysophosphatidylcholine (MNXM1091650; biggM:1agpc161)
- Triacylglycerol (22:6(4Z,7Z,10Z,13Z,16Z,19Z)/20:5(5Z,8Z,11Z,14Z,17Z)/22:6(4Z,7Z,10Z,13Z,16Z,19Z)) (MNXM1094236; biggM:tag226n3205n3226n3)

The same reaction in each source database:
- BiGG: 1-16:1(9Z)-2-lysophosphatidylcholine + Triacylglycerol (22:6(4Z,7Z,10Z,13Z,16Z,19Z)/20:5(5Z,8Z,11Z,14Z,17Z)/22:6(4Z,7Z,10Z,13Z,16Z,19Z)) = 1,2-Diacyl-sn-glycerol(22:6(4Z,7Z,10Z,13Z,16Z,19Z)/20:5(5Z,8Z,11Z,14Z,17Z)) + Phosphatidylcholine(16:1(9Z)/22:6(4Z,7Z,10Z,13Z,16Z,19Z))

Names: Phospholipid: diacylglycerol acyltransferase (22:6(4Z,7Z,10Z,13Z,16Z,19Z)/20:5(5Z,8Z,11Z,14Z,17Z)/22:6(4Z,7Z,10Z,13Z,16Z,19Z))

Source identifiers: BiGG PLDAGAT_DHA_EPA_DHA_PC_3_c
MetaNetX MNXR161070
